Organism: Mus musculus

Ligands in cell-cell communication lists:
Shh (Sonic hedgehog protein): listed by Baccin 2020, Cain 2020, ConnectomeDB2025, LIANA mouse consensus, NicheNet v1, Skelly 2018; inferred from the human pair; secreted ligand; curators' verdict: not expressed; PMID 16647304, 17086203
Dhh (Desert hedgehog protein): listed by Baccin 2020, Cain 2020, ConnectomeDB2025, LIANA mouse consensus, Skelly 2018; inferred from the human pair; secreted ligand; curators' verdict: scavenger; PMID 20519495, 18698484
Ihh (Indian hedgehog protein): listed by Baccin 2020, Cain 2020, ConnectomeDB2025, LIANA mouse consensus, Skelly 2018; inferred from the human pair; secreted ligand; curators' verdict: not expressed; PMID 20519495
Cdh1 (Cadherin-1): listed by NicheNet v1; predicted
Cdh15 (Cadherin-15): listed by NicheNet v1; predicted
Cdh2 (Cadherin-2): listed by NicheNet v1; predicted
Il12b (Interleukin-12 subunit beta): listed by LIANA mouse consensus
Ltf (Lactotransferrin): listed by LIANA mouse consensus
Ntn3 (Netrin-3): listed by NicheNet v1; predicted

Receptor: Boc
Protein name: Brother of CDO